Caption: Schematic summary of CK1α inhibition-induced p53-dependent activation of the KitL/Kit signaling pathway in the keratinocyte/melanocyte unit.
Paper: CK1α ablation in keratinocytes induces p53-dependent, sunburn-protective skin hyperpigmentation. Chung-Hsing Chang, et al. Proc Natl Acad Sci U S A. 2017 Sep 19;114(38):E8035-E8044. PMC5617257, F7
Pathway figure: Schematic summary of CK1A inhibition-induced p53-dependent activation of the KitL/Kit signaling pathway in the keratinocyte/melanocyte unit
